# gamma-glutamylcyclotransferase
KEGG ortholog K00682
Symbol: GGCT
EC: 4.3.2.9

[Reactions catalysed]
* gamma-L-Glutamyl-L-cysteine <=> 5-Oxoproline + L-Cysteine (R02743)
* (5-L-Glutamyl)-L-amino acid <=> 5-Oxoproline + L-Amino acid (R03749)

[Pathways]
* Glutathione metabolism (map00480)
* Metabolic pathways (map01100)

[Functional classification]
* Enzymes > 4. Lyases > 4.3  Carbon-nitrogen lyases > 4.3.2  Amidine-lyases > 4.3.2.9  gamma-glutamylcyclotransferase

[Genes in model organisms]
* Homo sapiens (human): GGCT
* Mus musculus (house mouse): Ggct
* Drosophila melanogaster (fruit fly): CG32196, CG4306
* Caenorhabditis elegans (nematode): C44B7.7
* Rattus norvegicus (rat): Ggct
* Danio rerio (zebrafish): ggcta, ggctb

[Cross-references]
* GO: 0003839

[References]
* Oakley AJ et al. The identification and structural characterization of C7orf24 as gamma-glutamyl cyclotransferase. An essential enzyme in the gamma-glutamyl cycle. J Biol Chem 283:22031-42 (2008) doi:10.1074/jbc.M803623200
